Organism: Homo sapiens
Source: CollecTRI2
Regulator class: DNA-binding transcription factor
Content: signed links from curated resources and from text mining of abstracts (ExTRI2); counts in brackets are statements of an increase or a decrease

Activated targets (28):
- AARS2 (alanyl-tRNA synthetase 2, mitochondrial): ExTRI2 (2 up, 0 down); PMID 37293078
- ABCC1 (ATP binding cassette subfamily C member 1 (ABCC1 blood group)): ExTRI2; PMID 37303491
- ADI1 (acireductone dioxygenase 1): ExTRI2; PMID 32480040
- ANGPT1 (angiopoietin 1): ExTRI2; PMID 26802051
- BAG1 (BAG cochaperone 1): ExTRI2 (3 up, 0 down); PMID 12527772, 15169918
- BAX (BCL2 associated X, apoptosis regulator): ExTRI2; PMID 35896897
- CASP3 (caspase 3): ExTRI2; PMID 35896897
- CCL2 (C-C motif chemokine ligand 2): ExTRI2; PMID 36702545
- CDKN1B (cyclin dependent kinase inhibitor 1B): ExTRI2 (2 up, 0 down); PMID 30086790
- CSF2 (colony stimulating factor 2): ExTRI2; PMID 29958803
- DKK1 (dickkopf Wnt signaling pathway inhibitor 1): ExTRI2 (3 up, 0 down); PMID 35907982
- DOHH (deoxyhypusine hydroxylase): ExTRI2; PMID 24843120
- FOSB (FosB proto-oncogene, AP-1 transcription factor subunit): ExTRI2 (2 up, 0 down); PMID 35730718
- FOSL1 (FOS like 1, AP-1 transcription factor subunit): ExTRI2; PMID 21930702
- GAST (gastrin): ExTRI2; PMID 17928403
- H2AX (H2A.X variant histone): ExTRI2; PMID 25894693, 22622828
- HMBOX1 (homeobox containing 1): ExTRI2; PMID 31223288
- IL2 (interleukin 2): ExTRI2; PMID 29958803
- JAG1 (jagged canonical Notch ligand 1): ExTRI2; PMID 26802051
- KITLG (KIT ligand): ExTRI2; PMID 26802051
- LIF (LIF interleukin 6 family cytokine): ExTRI2 (3 up, 0 down); PMID 28512205
- NOS3 (nitric oxide synthase 3): ExTRI2 (5 up, 0 down); PMID 23478261, 27567428
- OPRM1 (opioid receptor mu 1): ExTRI2 (3 up, 0 down); PMID 23173782, 27836661, 27292014
- P4HB (prolyl 4-hydroxylase subunit beta): ExTRI2; PMID 25389050
- SORT1 (sortilin 1): ExTRI2 (3 up, 0 down); PMID 31961070, 27220277
- SQSTM1 (sequestosome 1): ExTRI2; PMID 32922440
- TP63 (tumor protein p63): ExTRI2; PMID 23940783
- TPM3 (tropomyosin 3): ExTRI2 (5 up, 0 down); PMID 35287546

Repressed targets (30):
- SRC (SRC proto-oncogene, non-receptor tyrosine kinase): ExTRI2; PMID 18441016
- BECN1 (beclin 1): ExTRI2 (0 up, 2 down); PMID 35290903
- EIF1AX (eukaryotic translation initiation factor 1A X-linked): ExTRI2; PMID 35080085
- ATG7 (autophagy related 7): ExTRI2; PMID 32922440
- MAVS (mitochondrial antiviral signaling protein): ExTRI2; PMID 22105485
- PTP4A3 (protein tyrosine phosphatase 4A3): ExTRI2; PMID 20609352
- LACTB (lactamase beta): ExTRI2 (0 up, 2 down); PMID 37157950
- AKT1 (AKT serine/threonine kinase 1): ExTRI2 (1 up, 1 down); PMID 28076324, 20609352
- CDH2 (cadherin 2): ExTRI2; PMID 35100974
- VIM (vimentin): ExTRI2; PMID 35100974
- DAB2 (DAB adaptor protein 2): ExTRI2 (1 up, 1 down); PMID 25949867, 23285117
- STAT3 (signal transducer and activator of transcription 3): ExTRI2 (0 up, 3 down); PMID 35549870, 31223278
- FAM3C (FAM3 metabolism regulating signaling molecule C): ExTRI2 (0 up, 2 down); PMID 37927213, 23285117
- GPT (glutamic--pyruvic transaminase): ExTRI2; PMID 34455040
- MAPK1 (mitogen-activated protein kinase 1): ExTRI2 (0 up, 3 down); PMID 30078000
- LOX (lysyl oxidase): ExTRI2; PMID 11827469
- LGMN (legumain): ExTRI2; PMID 29138420
- ERFE (erythroferrone): ExTRI2; PMID 28375153
- LIFR (LIF receptor subunit alpha): ExTRI2 (1 up, 2 down); PMID 37927213
- PPP1R10 (protein phosphatase 1 regulatory subunit 10): ExTRI2; PMID 28825698
- AR (androgen receptor): ExTRI2; PMID 20519371
- ATG12 (autophagy related 12): ExTRI2; PMID 32922440
- CTNNB1 (catenin beta 1): ExTRI2; PMID 35907982
- PISD (phosphatidylserine decarboxylase): ExTRI2; PMID 37157950
- EPO (erythropoietin): ExTRI2; PMID 28375153
- ALOX15 (arachidonate 15-lipoxygenase): ExTRI2 (0 up, 3 down); PMID 11827469, 35290903
- MAP1LC3B (microtubule associated protein 1 light chain 3 beta): ExTRI2 (0 up, 2 down); PMID 26880484, 32922440
- CD44 (CD44 molecule (IN blood group)): ExTRI2 (0 up, 3 down); PMID 32440711, 20361869, 17389360, 27746021, 22673507
- STEAP1 (STEAP family member 1): ExTRI2; PMID 31949502
- BCL2 (BCL2 apoptosis regulator): ExTRI2 (1 up, 1 down); PMID 35896897, 26880484

Targets with no sign in the literature, given a positive sign by the database's default rules (24):
- AURKA (aurora kinase A): ExTRI2; PMID 32977762
- BBC3 (BCL2 binding component 3): ExTRI2; PMID 34907911
- BMAL1 (basic helix-loop-helix ARNT like 1): ExTRI2; PMID 33841513
- CCND1 (cyclin D1): ExTRI2; PMID 34907911
- CDC27 (cell division cycle 27): ExTRI2; PMID 27102006
- CDKN1A (cyclin dependent kinase inhibitor 1A): ExTRI2; PMID 34907911
- CFTR (CF transmembrane conductance regulator): ExTRI2; PMID 32067958
- CLOCK (clock circadian regulator): ExTRI2; PMID 33841513
- FOS (Fos proto-oncogene, AP-1 transcription factor subunit): ExTRI2; PMID 22622828
- GNRH1 (gonadotropin releasing hormone 1): ExTRI2; PMID 35800060
- HAPLN2 (hyaluronan and proteoglycan link protein 2): ExTRI2; PMID 37537282
- HIF1A (hypoxia inducible factor 1 subunit alpha): ExTRI2; PMID 23640898
- HIF1AN (hypoxia inducible factor 1 subunit alpha inhibitor): ExTRI2; PMID 22055506
- ITGB1 (integrin subunit beta 1): ExTRI2; PMID 28560430
- KRT19 (keratin 19): ExTRI2; PMID 32977762
- MAP2K2 (mitogen-activated protein kinase kinase 2): ExTRI2; PMID 22622828
- MYC (MYC proto-oncogene, bHLH transcription factor): ExTRI2; PMID 12970749
- PMAIP1 (phorbol-12-myristate-13-acetate-induced protein 1): ExTRI2; PMID 34907911
- POLH (DNA polymerase eta): ExTRI2; PMID 25268038
- SPHK1 (sphingosine kinase 1): ExTRI2; PMID 34857818
- TP53 (tumor protein p53): ExTRI2; PMID 22622828
- TP73 (tumor protein p73): ExTRI2; PMID 35896897
- TRIM56 (tripartite motif containing 56): ExTRI2; PMID 30281912
- WNT7B (Wnt family member 7B): ExTRI2; PMID 22622828

Regulator: PCBP1 (poly(rC) binding protein 1)
